RHEA:34535: hexadecanoyl-CoA + L-alanine + H(+) = 1-deoxy-3-dehydrosphinganine + CO2 + CoA

Left side:
- hexadecanoyl-CoA [palmitoyl-CoA(4−)]: CHEBI:57379; formula C37H62N7O17P3S, charge -4; SMILES CCCCCCCCCCCCCCCC(=O)SCCNC(=O)CCNC(=O)[C@H](O)C(C)(C)COP(=O)([O-])OP(=O)([O-])OC[C@H]1O[C@@H](n2cnc3c(N)ncnc32)[C@H](O)[C@@H]1OP(=O)([O-])[O-]
- L-alanine [L-alanine zwitterion]: CHEBI:57972; formula C3H7NO2, charge 0; SMILES C[C@H]([NH3+])C(=O)[O-]
- H(+) [hydron]: CHEBI:15378; formula H, charge 1; SMILES [H+]
Right side:
- 1-deoxy-3-dehydrosphinganine [1-deoxy-3-dehydrosphinganine(1+)]: CHEBI:68828; formula C18H38NO, charge 1; SMILES CCCCCCCCCCCCCCCC(=O)[C@H](C)[NH3+]
- CO2 [carbon dioxide]: CHEBI:16526; formula CO2, charge 0; SMILES O=C=O
- CoA [coenzyme A(4−)]: CHEBI:57287; formula C21H32N7O16P3S, charge -4; SMILES CC(C)(COP(=O)([O-])OP(=O)([O-])OC[C@H]1O[C@@H](n2cnc3c(N)ncnc32)[C@H](O)[C@@H]1OP(=O)([O-])[O-])[C@@H](O)C(=O)NCCC(=O)NCCS
Reaction SMILES (left to right): CCCCCCCCCCCCCCCC(=O)SCCNC(=O)CCNC(=O)[C@H](O)C(C)(C)COP(=O)([O-])OP(=O)([O-])OC[C@H]1O[C@@H](N2C=NC3=C2N=CN=C3N)[C@H](O)[C@@H]1OP(=O)([O-])[O-].C[C@H]([NH3+])C(=O)[O-].[H+]>>CCCCCCCCCCCCCCCC(=O)[C@H](C)[NH3+].O=C=O.CC(C)(COP(=O)([O-])OP(=O)([O-])OC[C@H]1O[C@@H](N2C=NC3=C2N=CN=C3N)[C@H](O)[C@@H]1OP(=O)([O-])[O-])[C@@H](O)C(=O)NCCC(=O)NCCS
Status: approved, chemically balanced.

Literature: PMID:19095642, PMID:20097765
